Pathway: iron-sulfur cluster biosynthesis
Organism: Yersinia pseudotuberculosis serotype O:1b (strain IP 31758)

Class: Cofactor biosynthesis

Member: Cysteine desulfuration protein SufE, gene sufE (YpsIP31758_1746), UniProt A7FHJ3
  Location: Cytoplasm
  Function: Participates in cysteine desulfuration mediated by SufS. Cysteine desulfuration mobilizes sulfur from L-cysteine to yield L-alanine and constitutes an essential step in sulfur metabolism for biosynthesis of a variety of sulfur-containing biomolecules. Functions as a sulfur acceptor for SufS, by mediating the direct transfer of the sulfur atom from the S-sulfanylcysteine of SufS, an intermediate product of cysteine desulfuration process.
  Evidence for the pathway: by sequence model
Member: Cysteine desulfurase, gene sufS (YpsIP31758_1745), UniProt A7FHJ2, EC 2.8.1.7, 4.4.1.16
  (sulfur carrier)-H + L-cysteine = (sulfur carrier)-SH + L-alanine [RHEA:43892]
  L-selenocysteine + AH2 = hydrogenselenide + L-alanine + A + H(+) [RHEA:11632]
  Cofactors: pyridoxal 5'-phosphate
  Location: Cytoplasm
  Evidence for the pathway: by sequence model
